Phloroglucinol
Danio rerio, Comparative Toxicogenomics Database, MeSH D010696

Effects on cell and tissue processes:
- [1-Methyl-4-phenyl-1,2,3,6-tetrahydropyridine affects hydrocarbon metabolic process] which results in increased abundance of Phloroglucinol, in Embryo, Nonmammalian (PMID 38925209)
- nicotinamide-beta-riboside inhibits the reaction [[1-Methyl-4-phenyl-1,2,3,6-tetrahydropyridine affects hydrocarbon metabolic process] which results in increased abundance of Phloroglucinol], in Embryo, Nonmammalian (PMID 38925209)
- [Phloroglucinol results in increased negative regulation of thyroid hormone generation] which results in increased expression of TG mRNA, in Thyroid Gland (PMID 30157258)
